Organism: Homo sapiens
Category: Metabolite Pathway / Metabolic

Description:
N-Acetyl-L-threonine (or N-Acetylthreonine, belongs to the class of organic compounds known as N-acyl-alpha amino acids. N-acyl-alpha amino acids are compounds containing an alpha amino acid which bears an acyl group at its terminal nitrogen atom. N-Acetylthreonine can also be classified as an alpha amino acid or a derivatized alpha amino acid. Technically, N-Acetylthreonine is a biologically available N-terminal capped form of the proteinogenic alpha amino acid L-threonine. N-acetyl amino acids can be produced either via direct synthesis of specific N-acetyltransferases or via the proteolytic degradation of N-acetylated proteins by specific hydrolases. N-terminal acetylation of proteins is a widespread and highly conserved process in eukaryotes that is involved in protection and stability of proteins. The majority of eukaryotic N-terminal-acetylation reactions occur through N-acetyltransferase enzymes or NAT. These enzymes consist of three main oligomeric complexes NatA, NatB, and NatC, which are composed of at least a unique catalytic subunit and one unique ribosomal anchor. The substrate specificities of different NAT enzymes are mainly determined by the identities of the first two N-terminal residues of the target protein. The human NatA complex co-translationally acetylates N-termini that bear a small amino acid (A, S, T, C, and occasionally V and G). In addition to the NAT enzymes and protein-based acetylation, N-acetylation of free threonine can also occur. Excessive amounts N-acetyl amino acids including N-acetylthreonine (as well as N-acetylglycine, N-acetylserine, N-acetylmethionine, N-acetylglutamate, N-acetylalanine, N-acetylleucine and smaller amounts of N-acetylglutamine, N-acetylisoleucine, and N-acetylvaline) can be detected in the urine with individuals with acylase I deficiency, a genetic disorder. N-acetyltransferase (NAT) is an enzyme that catalyzes the transfer of acetyl groups from acetyl-CoA to arylamines, arylhydroxylamines and arylhydrazines. N-acetylthreonine are classified as uremic toxins if present in high abundance in the serum or plasma. Uremic toxins are a diverse group of endogenously produced molecules that, if not properly cleared or eliminated by the kidneys, can cause kidney damage, cardiovascular disease and neurological deficits. N-Acetylthreonine has been identified in the human placenta.

Proteins:
N-alpha-acetyltransferase 15, NatA auxiliary subunit (NAA15, Q9BXJ9)

Compounds and other labels in the diagram:
Acetyl-CoA; Coenzyme A; L-Threonine; Protein

References:
PMID 26317986, PMID 34986597, PMID 32033212, PMID 16465618

Pathway: Metabolism and Physiological Effects of N-Acetylthreonine (SMP0126703, PW128307)